Organism: Homo sapiens

Regulation collected from pathway and interaction resources:
- AR (Androgen receptor) regulates transcription of [this gene product] [HTRIdb; PMID 20610535]
- Transcription factors without a cited paper, each regulates transcription of [this gene product]: E2F1 [PAZAR, RegNetwork, TRED, DoRothEA confidence A]

Intercellular roles and location: adhesion, cell adhesion, cell surface, plasma membrane, plasma membrane transmembrane, transmembrane, transmembrane predicted

Target: CDH20
Identifier: Q9HBT6
Protein name: Cadherin-20